Relations of Homo sapiens LRRC8B in Comparative Toxicogenomics Database, through Pathway Commons
Pathway Commons computed the links between genes from records about chemicals. Many just mean that two genes share a chemical or a treatment in the cited papers.

LRRC8B has its expression controlled by NOG [PMID 27188386]; TGFB1 [PMID 30165855].
LRRC8B is affected by 17beta-estradiol [PMID 23019147, 30165855, 31614463]; 4,4'-sulfonyldiphenol [PMID 31601247]; Arsenic [PMID 25304211]; Arsenic Trioxide [PMID 20458559]; CGP 52608 [PMID 28238834]; N(alpha)-methyl-L-tryptophan [PMID 31054353]; acrolein [PMID 32699268, 32845096]; aflatoxin B1 [PMID 22100608]; all-trans-retinoic acid [PMID 33167477]; alpha-pinene [PMID 32699268]; aristolochic acid A [PMID 33212167]; benzo[a]pyrene [PMID 27901495]; bisphenol A [PMID 31601247]; butanal [PMID 26079696]; carbamazepine [PMID 25979313]; copper(II) sulfate [PMID 19549813]; dorsomorphin [PMID 27188386]; doxorubicin [PMID 29803840]; entinostat [PMID 26272509, 27188386]; methylisothiazolinone [PMID 31629900]; methylmercury chloride [PMID 28001369]; nickel atom [PMID 25583101]; ozone [PMID 32699268, 32845096]; panobinostat [PMID 26272509, 27188386]; phenylmercury acetate [PMID 26272509, 27188386].
LRRC8B is affected by sunitinib [PMID 31533062]; testosterone enanthate [PMID 17440010]; trichostatin A [PMID 24935251, 26272509, 27188386]; tris(2-butoxyethyl) phosphate [PMID 29024780]; urethane [PMID 28818685]; valproic acid [PMID 23179753, 24383497, 24935251, 26272509, 27188386, 29154799]; volatile organic compound [PMID 32699268].
LRRC8B is in a complex with RORA.